EC 1.1.99.37: methanol dehydrogenase (nicotinoprotein) (BRENDA)
Reaction: methanol + acceptor = formaldehyde + reduced acceptor
Class: Oxidoreductases > Acting on the CH-OH group of donors > With unknown physiological acceptors
Synonyms: MDH, MDO, methanol:N,N-dimethyl-4-nitrosoaniline oxidoreductase, NAD-dependent methanol dehydrogenase, NDMA-dependent methanol dehydrogenase
MetaCyc pathways: methanol oxidation to formaldehyde III

Protein in Bacillus methanolicus: studied in [Kloosterman 2002, Hektor 2002]
Reaction and mechanism in Bacillus methanolicus: methanol + acceptor = formaldehyde + reduced acceptor (the low coenzyme NAD-dependent activity of MDH with C1-C4 primary alcohols is strongly stimulated by Bacillus methanolicus protein ACT, in presence of NAD(H) cofactor and Mg2+-ions. MDH activation by ACT involves hydrolytic removal of the nicotinamide mononucleotide NMN(H) moiety of the NAD(H) cofactor of MDH, changing its Ping-Pong type of reaction mechanism into a ternary complex reaction mechanism) [Kloosterman 2002]; methanol + acceptor = formaldehyde + reduced acceptor (Ping-Pong type of reaction mechanism) [Hektor 2002]
Substrates and products in Bacillus methanolicus: formaldehyde + 4-(hydroxylamino)-N,N-dimethylaniline <=> methanol + N,N-dimethyl-4-nitrosoaniline [Hektor 2002]; methanol + N,N-dimethyl-4-nitrosoaniline <=> formaldehyde + 4-(hydroxylamino)-N,N-dimethylaniline [Hektor 2002]
Cofactors in Bacillus methanolicus: NAD+ (Mg2+ is essential for binding of the NAD(H) cofactor) [Kloosterman 2002]; NADH (Mg2+ is essential for binding of the NAD(H) cofactor) [Kloosterman 2002]; NAD+ [Hektor 2002]; NADH [Hektor 2002]
Metals and ions in Bacillus methanolicus: Mg2+ (one zinc and two magnesium ions per subunit. Mg2+ is essential for binding of the NAD(H) cofactor) [Kloosterman 2002]; Zn2+ (one zinc and two magnesium ions per subunit) [Kloosterman 2002]; Mg2+ [Hektor 2002]; Zn2+ [Hektor 2002]
Activators (+) in Bacillus methanolicus: the low coenzyme NAD-dependent activity of MDH with C1-C4 primary alcohols is strongly stimulated by Bacillus methanolicus protein ACT, in presence of NAD(H) cofactor and Mg2+-ions. In the deduced ACT amino acid sequence, the highly conserved amino acid sequence motif typical of Nudix hydrolase proteins is present. MDH activation by ACT involves hydrolytic removal of the nicotinamide mononucleotide NMN(H) moiety of the NAD(H) cofactor of MDH, changing its Ping-Pong type of reaction mechanism into a ternary complex reaction mechanism [Kloosterman 2002]
KM in Bacillus methanolicus: Km value of wild-type for NAD+ 0.04 mM, for NADH 0.01 mM, in absence of Mg2+, and for NAD+ 0.03 mM, for NADH 0.011 mM, in presence of Mg2+, of respectively [Hektor 2002]
Specific activity in Bacillus methanolicus: 0.413 µmol/min/mg (pH 9.5, 50°C) [Hektor 2002]
Localisation in Bacillus methanolicus: cytoplasm [Kloosterman 2002]
Variants in Bacillus methanolicus: D100N (lacks most of the bound cofactor NAD(H) and has lost all coenzyme NAD+-dependent MDH activity) [Hektor 2002]; D88N (only minor differences to wild-type in kinetics) [Hektor 2002]; G15A (only minor differences to wild-type in kinetics) [Hektor 2002]; G95A (impaired in cofactor NAD(H) binding but retains coenzyme NAD+-dependent MDH activity) [Hektor 2002]; G95A (low MDH activity, 10fold decrease in affinity for NAD+/NADH, insensitive to activator protein) [Hektor 2002]; K103R (lacks most of the bound cofactor NAD(H) and has lost all coenzyme NAD+-dependent MDH activity) [Hektor 2002]; S97G (impaired in cofactor NAD(H) binding but retains coenzyme NAD+-dependent MDH activity) [Hektor 2002]; S97G (insensitive to activator protein, but displays fully activated MDH reaction rates) [Hektor 2002]
Subunits in Bacillus methanolicus: decamer (10 * 43000, SDS-PAGE) [Hektor 2002]
Molecular weight in Bacillus methanolicus: 43000 Da (10 * 43000, SDS-PAGE) [Hektor 2002]
Cloning in Bacillus methanolicus: expression in Escherichia coli [Kloosterman 2002, Hektor 2002]
Purification in Bacillus methanolicus: recombinant enzyme [Hektor 2002]
Names used in Bacillus methanolicus: MDH [Kloosterman 2002]

Protein in Mycobacterium sp.: C5MRT8 [Park 2010]
Substrates and products in Mycobacterium sp.: ethanol + N,N-dimethyl-4-nitrosoaniline <=> acetaldehyde + 4-(hydroxylamino)-N,N-dimethylaniline [Park 2010]; formaldehyde + 4-(hydroxylamino)-N,N-dimethylaniline <=> methanol + N,N-dimethyl-4-nitrosoaniline [Park 2010]; methanol + N,N-dimethyl-4-nitrosoaniline <=> formaldehyde + 4-(hydroxylamino)-N,N-dimethylaniline [Park 2010]
Specific activity in Mycobacterium sp.: 0.35 µmol/min/mg (substrate formaldehyde) [Park 2010]; 0.37 µmol/min/mg (substrate ethanol) [Park 2010]; 0.48 µmol/min/mg (substrate N,N-dimethyl-4-nitrosoaniline) [Park 2010]
Function in Mycobacterium sp.: physiological function (an enzyme-deficient mutant strain does not grow with methanol as a sole source of carbon and energy) [Park 2010]
Expression in Mycobacterium sp.: up-regulated (transcription of methanol:N,N-dimethyl-4-nitrosoaniline oxidoreductase is upregulated in cells growing on methanol compared with cells growing on glucose) [Park 2010]
Subunits in Mycobacterium sp.: x * 46000, SDS-PAGE, x * 46223, calculated [Park 2010]
Molecular weight in Mycobacterium sp.: 46000 Da (x * 46000, SDS-PAGE, x * 46223, calculated) [Park 2010]; 46223 Da (x * 46000, SDS-PAGE, x * 46223, calculated) [Park 2010]
pI in Mycobacterium sp.: 5.4 (calculated) [Park 2010]
Names used in Mycobacterium sp.: MDO [Park 2010]; methanol:N,N-dimethyl-4-nitrosoaniline oxidoreductase [Park 2010]

Protein in Bacillus sp. (in: Bacteria): studied in [Vonck 1991]
Cofactors in Bacillus sp. (in: Bacteria): FAD [Vonck 1991]
Metals and ions in Bacillus sp. (in: Bacteria): Zn2+ (contains one zinc and two magnesium ions per subunit) [Vonck 1991]
Inhibitors (-) in Bacillus sp. (in: Bacteria): 1,10-phenanthroline (85% inhibition at 1 mM) [Vonck 1991]; EDTA (40% inhibition at 5 mM) [Vonck 1991]; iodoacetate (less than 10% inhibition at a concentration of 5 mM) [Vonck 1991]; N-ethylmaleimide (less than 10% inhibition at a concentration of 5 mM) [Vonck 1991]
Subunits in Bacillus sp. (in: Bacteria): decamer (10 * 43000, electron microscopy) [Vonck 1991]
Molecular weight in Bacillus sp. (in: Bacteria): 43000 Da (10 * 43000, electron microscopy) [Vonck 1991]; 363000 Da (or above, sedimentation equilibrium centrifugation) [Vonck 1991]
Storage in Bacillus sp. (in: Bacteria): -20°C, no dissociation occurrs when the isolated protein is stored frozen [Vonck 1991]; at room temperature or at 4 °C, it dissociats into smaller fragments, probably monomers or dimers [Vonck 1991]
Crystal structure in Bacillus sp. (in: Bacteria): enzyme forms a decamer with 5fold symmetry, electron microscopy [Vonck 1991]
Names used in Bacillus sp. (in: Bacteria): NAD-dependent methanol dehydrogenase [Vonck 1991]

Protein in Amycolatopsis methanolica: studied in [Bystrykh 1997]
Cofactors in Amycolatopsis methanolica: NADPH (enzyme possesses a tightly but noncovalently bound NADPH cofactor at an NADPH-to-subunit molar ratio of 0.7) [Bystrykh 1997]
Metals and ions in Amycolatopsis methanolica: Mg2+ (contains one to two molecules of zinc and magnesium per subunit) [Bystrykh 1997]; Zn2+ (contains one to two molecules of zinc and magnesium per subunit) [Bystrykh 1997]
Crystal structure in Amycolatopsis methanolica: analysis of quaternary protein structure by electron microscopy and image processing. Enzyme is a decameric protein displaying fivefold symmetry and possessing a tightly but noncovalently bound NADPH cofactor [Bystrykh 1997]

Protein in Mycobacterium sp. DSM 3803 / JC1: C5MRT8 [Park 2010]
Substrates and products in Mycobacterium sp. DSM 3803 / JC1: ethanol + N,N-dimethyl-4-nitrosoaniline <=> acetaldehyde + 4-(hydroxylamino)-N,N-dimethylaniline [Park 2010]; formaldehyde + 4-(hydroxylamino)-N,N-dimethylaniline <=> methanol + N,N-dimethyl-4-nitrosoaniline [Park 2010]; methanol + N,N-dimethyl-4-nitrosoaniline <=> formaldehyde + 4-(hydroxylamino)-N,N-dimethylaniline [Park 2010]

Substrates and products in Mycobacterium sp. DSM 3803: ethanol + N,N-dimethyl-4-nitrosoaniline <=> acetaldehyde + 4-(hydroxylamino)-N,N-dimethylaniline [Park 2010]; formaldehyde + 4-(hydroxylamino)-N,N-dimethylaniline <=> methanol + N,N-dimethyl-4-nitrosoaniline [Park 2010]; methanol + N,N-dimethyl-4-nitrosoaniline <=> formaldehyde + 4-(hydroxylamino)-N,N-dimethylaniline [Park 2010]

Protein in Bacillus sp. (in: Bacteria) C1: studied in [Vonck 1991]

References:
[Vonck 1991] Vonck, J.; Arfman, N.; De Vries, G.E.; Van Beeumen, J.; Van Bruggen, E.F.J.; Dijkhuizen, L. Electron microscopic analysis and biochemical characterization of a novel methanol dehydrogenase from the thermotolerant Bacillus sp. C1 (1991), J. Biol. Chem., 266, 3949-3954.
[Kloosterman 2002] Kloosterman, H.; Vrijbloed, J.W.; Dijkhuizen, L. Molecular, biochemical, and functional characterization of a Nudix hydrolase protein that stimulates the activity of a nicotinoprotein alcohol dehydrogenase (2002), J. Biol. Chem., 277, 34785-34792.
[Hektor 2002] Hektor, H.J.; Kloosterman, H.; Dijkhuizen, L. Identification of a magnesium-dependent NAD(P)(H)-binding domain in the nicotinoprotein methanol dehydrogenase from Bacillus methanolicus (2002), J. Biol. Chem., 277, 46966-46973.
[Bystrykh 1997] Bystrykh, L.V.; Govorukhina, N.I.; Dijkhuizen, L.; Duine, J.A. Tetrazolium-dye-linked alcohol dehydrogenase of the methylotrophic actinomycete Amycolatopsis methanolica is a three-component complex (1997), Eur. J. Biochem., 247, 280-287.
[Park 2010] Park, H.; Lee, H.; Ro, Y.T.; Kim, Y.M. Identification and functional characterization of a gene for the methanol: N,N'-dimethyl-4-nitrosoaniline oxidoreductase from Mycobacterium sp. strain JC1 (DSM 3803) (2010), Microbiology, 156, 463-471.